ferric chloride
Homo sapiens, Comparative Toxicogenomics Database, MeSH C024555

Ferric chloride results in decreased activity of protein:
- CAT (PMID 30389395)

Ferric chloride results in increased expression of protein:
- FECH (PMID 30517741)

Ferric chloride results in decreased expression of mRNA:
- MT2A (PMID 26378417)

Interactions in context:
- ferric chloride results in increased phosphorylation of and results in increased activity of ATM protein (PMID 16959548)
- [ferric chloride results in increased oxidation of 2-tert-butylhydroquinone] promotes the reaction [2-tert-butylhydroquinone analog binds to BACH1 protein] (PMID 28645578)
- [ferric chloride results in increased oxidation of hydroquinone] promotes the reaction [hydroquinone analog binds to BACH1 protein] (PMID 28645578)
- chromous chloride inhibits the reaction [ferric chloride results in decreased activity of CAT protein] (PMID 30389395)
- ferric chloride inhibits the reaction [chromous chloride results in decreased activity of CAT protein] (PMID 30389395)
- [Arachidonic Acid co-treated with ferric chloride] results in decreased activity of CES1 protein (PMID 37353134)
- epigallocatechin gallate inhibits the reaction [[Arachidonic Acid co-treated with ferric chloride] results in decreased activity of CES1 protein] (PMID 37353134)
- ferric chloride inhibits the reaction [nickel sulfate results in increased expression of CXCL8 protein] (PMID 15081272)
- ferric chloride inhibits the reaction [Deferoxamine results in decreased expression of FECH protein] (PMID 30517741)
- ferric chloride inhibits the reaction [pyridoxal isonicotinoyl hydrazone results in decreased expression of FECH protein] (PMID 30517741)
- ferric chloride promotes the reaction [2-tert-butylhydroquinone results in increased expression of HMOX1 protein] (PMID 28645578)
- ferric chloride promotes the reaction [hydroquinone results in increased expression of HMOX1 protein] (PMID 28645578)
- ferric chloride inhibits the reaction [Deferoxamine promotes the reaction [Lipopolysaccharides results in increased expression of IL1B mRNA]] (PMID 9851740)
- manganese (III) meso-tetrakis(N-ethylpyridinium-2-yl)porphyrin inhibits the reaction [[Silicon Dioxide co-treated with ferric chloride] results in increased expression of IL1B mRNA] (PMID 28512001)
- Pentetic Acid inhibits the reaction [[Silicon Dioxide co-treated with ferric chloride] results in increased expression of IL1B mRNA] (PMID 28512001)
- [Silicon Dioxide co-treated with ferric chloride] results in increased expression of IL1B mRNA (PMID 28512001)
- tricyclodecane-9-yl-xanthogenate inhibits the reaction [[Silicon Dioxide co-treated with ferric chloride] results in increased expression of IL1B mRNA] (PMID 28512001)
- ferric chloride inhibits the reaction [2,3-dihydroxybenzoic acid results in decreased activity of MMP2 protein] (PMID 10086886)
- ferric chloride inhibits the reaction [Deferoxamine results in decreased activity of MMP2 protein] (PMID 10086886)
- ferric chloride inhibits the reaction [Ferrichrome results in decreased activity of MMP2 protein] (PMID 10086886)
- ferric chloride inhibits the reaction [rhodotorulic acid results in decreased activity of MMP2 protein] (PMID 10086886)
- MT1A protein results in decreased susceptibility to ferric chloride (PMID 11878821)
- ferric chloride promotes the reaction [2-tert-butylhydroquinone results in increased expression of NFE2L2 protein] (PMID 28645578)
- ferric chloride promotes the reaction [hydroquinone results in increased expression of NFE2L2 protein] (PMID 28645578)
- ferric chloride promotes the reaction [2-tert-butylhydroquinone results in increased expression of NQO1 protein] (PMID 28645578)
- ferric chloride promotes the reaction [hydroquinone results in increased expression of NQO1 protein] (PMID 28645578)
- bathophenanthroline disulfonic acid inhibits the reaction [[Hydrogen Peroxide results in increased expression of SLC11A2 protein] which results in increased uptake of ferric chloride] (PMID 20096349)
- [Hydrogen Peroxide results in increased expression of SLC11A2 protein] which results in increased uptake of ferric chloride (PMID 20096349)
- Zinc Sulfate inhibits the reaction [[Hydrogen Peroxide results in increased expression of SLC11A2 protein] which results in increased uptake of ferric chloride] (PMID 20096349)
- [Zinc Sulfate results in increased expression of SLC11A2 protein] which results in increased uptake of ferric chloride (PMID 20096349)
- ferric chloride promotes the reaction [TF protein results in increased uptake of Iron] (PMID 11335103)
- manganese (III) meso-tetrakis(N-ethylpyridinium-2-yl)porphyrin inhibits the reaction [[Silicon Dioxide co-treated with ferric chloride] results in increased expression of TNF mRNA] (PMID 28512001)
- Pentetic Acid inhibits the reaction [[Silicon Dioxide co-treated with ferric chloride] results in increased expression of TNF mRNA] (PMID 28512001)
- [Silicon Dioxide co-treated with ferric chloride] results in increased expression of TNF mRNA (PMID 28512001)
- tricyclodecane-9-yl-xanthogenate inhibits the reaction [[Silicon Dioxide co-treated with ferric chloride] results in increased expression of TNF mRNA] (PMID 28512001)

Effects on cell and tissue processes:
- chromous chloride inhibits the reaction [ferric chloride results in decreased glutathione peroxidase activity], in Hep G2 Cells (PMID 30389395)
- ferric chloride inhibits the reaction [chromous chloride results in decreased glutathione peroxidase activity], in Hep G2 Cells (PMID 30389395)
- ferric chloride results in decreased glutathione peroxidase activity, in Hep G2 Cells (PMID 30389395)
- chromous chloride promotes the reaction [ferric chloride results in increased lipid catabolic process], in Hep G2 Cells (PMID 30389395)
- ferric chloride promotes the reaction [chromous chloride results in increased lipid catabolic process], in Hep G2 Cells (PMID 30389395)
- ferric chloride results in increased lipid catabolic process, in Hep G2 Cells (PMID 30389395)
- manganese (III) meso-tetrakis(N-ethylpyridinium-2-yl)porphyrin inhibits the reaction [[Silicon Dioxide co-treated with ferric chloride] results in increased lipid catabolic process], in Monocytes, Cell Line, Tumor (PMID 28512001)
- [Silicon Dioxide co-treated with ferric chloride] results in increased lipid catabolic process, in Monocytes, Cell Line, Tumor (PMID 28512001)
- [Acetylcysteine co-treated with ferric chloride] promotes the reaction [Cyclosporine results in increased membrane lipid catabolic process], in Microsomes, Liver (PMID 2018556)
- ferric chloride inhibits the reaction [Plant Extracts inhibits the reaction [Cyclosporine results in increased membrane lipid catabolic process]], in Microsomes, Liver (PMID 2018556)
- chromous chloride promotes the reaction [ferric chloride results in increased reactive oxygen species biosynthetic process], in Hep G2 Cells (PMID 30389395)
- ferric chloride promotes the reaction [chromous chloride results in increased reactive oxygen species biosynthetic process], in Hep G2 Cells (PMID 30389395)
- ferric chloride results in increased reactive oxygen species biosynthetic process, in Hep G2 Cells (PMID 30389395)
- [Silicon Dioxide co-treated with ferric chloride] results in increased superoxide anion generation, in Monocytes, Cell Line, Tumor (PMID 28512001)
- chromous chloride inhibits the reaction [ferric chloride results in decreased superoxide dismutase activity], in Hep G2 Cells (PMID 30389395)
- ferric chloride inhibits the reaction [chromous chloride results in decreased superoxide dismutase activity], in Hep G2 Cells (PMID 30389395)
- ferric chloride results in decreased superoxide dismutase activity, in Hep G2 Cells (PMID 30389395)
